F-box and WD repeat domain containing
Organism: Homo sapiens
Source: HGNC, mainclass

Members (11):
- BTRC, FBXW10, FBXW10B, FBXW11, FBXW12, FBXW2, FBXW4, FBXW5, FBXW7, FBXW8, FBXW9